Category: COLORECTAL CANCER, SUSCEPTIBILITY TO, ON CHROMOSOME 15
Organism: Homo sapiens
Source: DisGeNet, disease

Members (2):
- BMPR1A, GREM1